MNXR116584: reaction in the MetaNetX namespace

Reaction: (2R)-2-(glutathion-S-yl)-3-hydroxy-1-(4-hydroxy-3-methoxyphenyl)propan-1-one + glutathione = 3-hydroxy-1-(4-hydroxy-3-methoxyphenyl)propan-1-one + glutathione disulfide
Mass and charge balanced.

The same reaction in each source database:
- MetaCyc RXN-10905: (2R)-2-(glutathion-S-yl)-3-hydroxy-1-(4-hydroxy-3-methoxyphenyl)propan-1-one + glutathione => 3-hydroxy-1-(4-hydroxy-3-methoxyphenyl)propan-1-one + glutathione disulfide
